Organism: Oceanobacillus iheyensis HTE831
Source: RegPrecise 3
Regulator type: RNA regulatory element
Size: 1 genes in 1 operons
Method: comparative genomics reconstruction; positions are relative to the first gene's start codon

Regulated operons:
Operon serS
  Element: GAAATGTAACGATAG... at -282 (score 127.8)
  serS (OB0012): Seryl-tRNA synthetase (EC 6.1.1.11)

Regulon: T-box(Ser) regulon
Biological process: Amino acid metabolism
Effector: Ser-tRNA
Regulator family: RF00230
Regulog: T-box(Ser) - Bacillales
